Caption: The heme synthesis pathway and transposon insertion mutations in non-spreading mutants. (A) Schematic illustration of the heme synthesis pathway and mutants that are defective in heme synthesis. (B) The vertical arrows on hemY and ctaA indicate the location of transposon insertions in M99, M47, D19, and M60.
Paper: Involvement of Heme in Colony Spreading of Staphylococcus aureus. Chao-Chin Liu, et al. Front Microbiol. 2020;11:170. PMC7026375, F1
Pathway figure: Heme synthesis pathway and transposon insertion mutations in non-spreading mutants
